Pathway: urea degradation
Organism: Nitrosospira multiformis (strain ATCC 25196 / NCIMB 11849 / C 71)

Class: Nitrogen metabolism

Sub-pathway: CO(2) and NH(3) from urea (urease route)
Step 1 of 1: Urease subunit gamma, gene ureA (Nmul_A1239), UniProt Q2Y9M9, EC 3.5.1.5
  urea + 2 H2O + H(+) = hydrogencarbonate + 2 NH4(+) [RHEA:20557]
  Location: Cytoplasm
  Evidence for the pathway: by sequence model
Step 1 of 1: Urease subunit beta, gene ureB (Nmul_A1240), UniProt Q2Y9M8, EC 3.5.1.5
  urea + 2 H2O + H(+) = hydrogencarbonate + 2 NH4(+) [RHEA:20557]
  Location: Cytoplasm
  Evidence for the pathway: by sequence model
Step 1 of 1: Urease subunit alpha, gene ureC (Nmul_A1241), UniProt Q2Y9M7, EC 3.5.1.5
  urea + 2 H2O + H(+) = hydrogencarbonate + 2 NH4(+) [RHEA:20557]
  Cofactors: Ni cation
  Location: Cytoplasm
  Evidence for the pathway: by sequence model
